Compound: N-Acetylgalactosamine 4-sulfate
KEGG compound C16265

Properties
- Formula: C8H15NO9S
- Exact mass: 301.0468
- Mol weight: 301.27

Reactions
- G12336 + H2O <=> DWA-2 + N-Acetylgalactosamine 4-sulfate (R07825, EC 3.2.1.35)

Cross-references
- PubChem: 47205573
- PDB-CCD: ASG[PDBj] NGK[PDBj]
- NIKKAJI: J1.476.566B
